Synthesis of fluorescently labeled T1AM (FL-T1AM)
Lipolytic Effects of 3-Iodothyronamine (T1AM) and a Novel Thyronamine-Like Analog SG-2 through the AMPK Pathway. Michael Rogowski, et al. Int J Mol Sci. 2019 Aug;20(16):4054. PMC6721273, F1

Synthesis of fluorescently labeled T1AM (FL-T1AM). One-step conjugation of Tetramethylrhodamine-6-isothiocyanate (6-TRITC) with T1AM efficiently produces fluorescently-labeled T1AM (FL-T1AM).
